A compound

## Properties
  Formula: C7H13NO9PR

## Reactions
  Acyl-CoA + this compound <=> CoA + Phosphatidylserine (R09035, EC 2.3.1.-)
  this compound + H2O <=> Glycerophosphoserine + Fatty acid (R12537, EC 3.1.1.111)

## Pathways
  Glycerophospholipid metabolism (map00564)

## Classification
  Lipids > GP  Glycerophospholipids > GP03 Glycerophosphoserines > GP0305 Monoacylglycerophosphoserines

This compound is 1-Acyl-sn-glycero-3-phosphoserine.
KEGG compound C18125
Also called: 1-Acyl-2-lyso-phosphatidylserine

## Cross-references
  PubChem: 96024342
